Caption: Microbes and the metabolite–mRNA–serum metabolite interaction model. Note: The red font represents upregulation of metabolites and genes, and the black font represents downregulation. The epithelium functions as a pathway for coenrichment of microbial metabolites and host mRNA. Red metabolites and gene representatives are upregulated at high altitudes, and black represents downregulation.
Paper: Synergistic Responses of Tibetan Sheep Rumen Microbiota, Metabolites, and the Host to the Plateau Environment. Yuzhu Sha, et al. Int J Mol Sci. 2023 Oct;24(19). PMC10573510, F11
Pathway figure: Microbes and the metabolite–mRNA–serum metabolite interaction model
